PI3K/Akt/mTOR signaling pathway
New Insights into Antioxidant Peptides: An Overview of Efficient Screening, Evaluation Models, Molecular Mechanisms, and Applications. Yuhao Zhang, et al. Antioxidants (Basel). 2024 Feb;13(2). PMC10886007, F5

PI3K/Akt/mTOR signaling pathway. GF: growth factor; RTK: receptor protein tyrosine kinase; IRS: insulin receptor substrate; PI3K: phosphoinositide 3-kinase; PIP2: phosphatidylinositol 4,5-bisphosphate; PIP3: phosphatidyl-inositol,3,4,5 triphosphate; Akt: protein kinase B; PDK1: phosphoinositide-dependent protein kinase-1; TSC1/2: tuberous sclerosis complex 1/2; mTORC1: mammalian target of rapamycin complex 1; mTORC2: mammalian target of rapamycin complex 2; FoxO1: forkhead box protein O1; Bax: Bcl-2-associated X protein; GSK3: glycogen synthase kinase 3

Text mining of the figure suggests these Homo sapiens genes: RHEB, PTEN, PDK1, TSC1, TSC2, BAX, FOXO1
